CyclinC/CDK19
Type: complex
Organism: Homo sapiens
Identifier: SIGNOR-C544
Members: CCNC, CDK19

Targets:
CyclinC/CDK19 (complex) destabilizes NOTCH1 by phosphorylation. PMID 25344755